TIM13 (SGD:S000003413)
Organism: Saccharomyces cerevisiae S288C
Type: Gene Ontology causal activity model

Annotated activities:
- TIM13 acts in protein insertion into mitochondrial inner membrane [direct assay, mutant phenotype: PMID 10051608, PMID 10469659]
- TIM13 has unfolded protein holdase activity [direct assay, mutant phenotype: PMID 10051608, PMID 10469659]
- TIM13 has zinc ion binding [automatically integrated combinatorial: PMID 30358795]
Other statements:
- TIM13 (located in mitochondrial intermembrane space) [direct assay: PMID 10051608]
- TIM13 (located in mitochondrial intermembrane space) [direct assay: PMID 10397776]
- TIM13 (located in mitochondrion) [high throughput direct assay: PMID 16823961]
- TIM13 (located in mitochondrion) [high throughput direct assay: PMID 24769239]
- TIM13 (part of Tim8-Tim13 complex) [direct assay: PMID 12221072]
- TIM13 (part of Tim8-Tim13 complex) [physical interaction: PMID 10051608]